Drug: Valategrast hydrochloride (USAN)
KEGG drug D10028

## Properties
  Formula: C30H32Cl3N3O4. HCl
  Exact mass: 639.1225
  Mol weight: 641.41

## Efficacy
  Antiasthmatic

## Targets
  ITGA4/ITGB1
  ITGA4/ITGB7

## Pathways of the targets
  Phagocytosis (hsa04145)
  Axon guidance (hsa04360)
  Focal adhesion (hsa04510)
  ECM-receptor interaction (hsa04512)
  Cell adhesion molecule (CAM) interaction (hsa04514)
  Hematopoietic cell lineage (hsa04640)
  Leukocyte transendothelial migration (hsa04670)
  Intestinal immune network for IgA production (hsa04672)
  Regulation of actin cytoskeleton (hsa04810)

## Classification
  Target-based classification of drugs > Cell surface molecules and ligands > Cell adhesion molecules: other families > Integrins > ITGA4/ITGB1
  Target-based classification of drugs > Cell surface molecules and ligands > Cell adhesion molecules: other families > Integrins > ITGA4/ITGB7

## Comment
  Treatment of asthma

## Cross-references
  CAS: 828271-96-1
  PubChem: 135626748
  LigandBox: D10028
